Organism: Homo sapiens

## Subunits
Adenylate kinase 2, mitochondrial (AK2, UniProt P54819), EC 2.7.4.3. Catalyzes the reversible transfer of the terminal phosphate group between ATP and AMP. This small ubiquitous enzyme involved in energy metabolism and nucleotide synthesis that is essential for maintenance and cell growth. Plays a key role in hematopoiesis.
Caspase-10 (CASP10, UniProt Q92851), EC 3.4.22.63. Involved in the activation cascade of caspases responsible for apoptosis execution. Recruited to both Fas- and TNFR-1 receptors in a FADD dependent manner. May participate in the granzyme B apoptotic pathways. Cleaves and activates caspase-3, -4, -6, -7, -8, and -9. Hydrolyzes the small- molecule substrates, Tyr-Val-Ala-Asp-|-AMC and Asp-Glu-Val-Asp-|-AMC.
FAS-associated death domain protein (FADD, UniProt Q13158). Apoptotic adaptor molecule that recruits caspase-8 or caspase-10 to the activated Fas (CD95) or TNFR-1 receptors. The resulting aggregate called the death-inducing signaling complex (DISC) performs caspase-8 proteolytic activation. Active caspase-8 initiates the subsequent cascade of caspases mediating apoptosis. Involved in interferon-mediated antiviral immune response, playing a role in the positive regulation of interferon signaling.

Enzyme or complex: AK2-FADD-caspase-10 (AFAC10) complex